naphthalene degradation (aerobic) (MetaCyc pathway; reactions matched in BKMS-react)

1. naphthalene + NADH + H+ + O2 = (1R,2S)-1,2-dihydronaphthalene-1,2-diol + NAD+
   enzyme: naphthalene 1,2-dioxygenase (EC 1.14.12.12); carbazole 1,9a-dioxygenase (EC 1.14.12.22); nitroarene dioxygenase (EC 1.14.12.23); 2,4-dinitrotoluene dioxygenase (EC 1.14.12.24)
   note: natural substrates
   ids: KEGG R02968; MetaCyc NAPHTHALENE-12-DIOXYGENASE-RXN; BRENDA BR40445
2. (1R,2S)-1,2-dihydronaphthalene-1,2-diol + NAD+ = naphthalene-1,2-diol + NADH + H+
   enzyme: cis-1,2-dihydro-1,2-dihydroxynaphthalene dehydrogenase (EC 1.3.1.29)
   note: natural substrates
   ids: KEGG R04115; MetaCyc 1.3.1.29-RXN; BRENDA BR36810
3. naphthalene-1,2-diol + O2 = 2-hydroxy-2H-chromene-2-carboxylate
   enzyme: 1,2-dihydroxynaphthalene dioxygenase (EC 1.13.11.56)
   note: multi-step reaction; natural substrates, multi-step reaction
   ids: KEGG R04117; MetaCyc RXN-8612; SABIO-RK 3841; BRENDA BR49141
4. 2-hydroxy-2H-chromene-2-carboxylate = (3E)-4-(2-hydroxyphenyl)-2-oxobut-3-enoate
   enzyme: 2-hydroxychromene-2-carboxylate isomerase (EC 5.99.1.4); glutathione transferase (EC 2.5.1.18) [Homo sapiens GSTT2, GSTA1, GSTA2, GSTA3, GSTA4, GSTA5, GSTK1, GSTM1, GSTM2, GSTM3, GSTM4, GSTM5; Mus musculus Gsta1, Gsta2, Gsta3, Gsta4, Gstk1, Gstm1, Gstm2, Gstm3, Gstm4, Gstm5, Gstm6, Gstm7; Saccharomyces cerevisiae S288C GRX1, GRX2, GTT1, GTT2, GTO1, ECM4, GTO3; Escherichia coli K-12 gstA, gstB, yfcF; Arabidopsis thaliana DHAR1, DHAR2, DHAR3, DHAR4, P42769, GSTF2, GSTF3, GSTF4, GSTF5, GSTF6, GSTF7, GSTF8]
   note: natural substrates
   ids: KEGG R05137; MetaCyc RXNN-386; BRENDA BR49209
5. (3E)-4-(2-hydroxyphenyl)-2-oxobut-3-enoate + H2O = salicylaldehyde + pyruvate
   enzyme: trans-o-hydroxybenzylidenepyruvate hydratase-aldolase (EC 4.1.2.45)
   note: natural substrates
   ids: KEGG R05136; MetaCyc RXN-8615; BRENDA BR49207
6. salicylaldehyde + NAD+ + H2O = salicylate + NADH + 2 H+
   enzyme:  (EC 1.2.1); succinate-semialdehyde dehydrogenase (NAD+) (EC 1.2.1.24) [Homo sapiens ALDH2, ALDH5A1; Mus musculus Aldh2, Aldh5a1; Escherichia coli K-12 puuC; Arabidopsis thaliana ALDH5F1]; benzaldehyde dehydrogenase (NAD+) (EC 1.2.1.28) [Homo sapiens ALDH1A1, ALDH1B1, ALDH3A1, ALDH3B1; Mus musculus Aldh1a1, Aldh1b1, Aldh3a1, Aldh3b1; Bacillus subtilis subsp. subtilis str. 168 yfmT]; aldehyde dehydrogenase (NAD+) (EC 1.2.1.3) [Homo sapiens ALDH1A1, ALDH1B1, ALDH3A2, ALDH3B2, ALDH7A1, ALDH9A1, ALDH2; Mus musculus Aldh1a1, Aldh1a7, Aldh1b1, Aldh3a2, Aldh3b2, Aldh3b3, Aldh7a1, Aldh9a1, Aldh2; Saccharomyces cerevisiae S288C ALD2, ALD3, HFD1; Arabidopsis thaliana ALDH22A1, ALDH2B4, ALDH2B7, ALDH2C4, ALDH3F1, ALDH3H1, ALDH3I1, ALDH7B4; Bacillus subtilis subsp. subtilis str. 168 ywdH, aldX, dhaS, aldY]; 4-hydroxybenzaldehyde dehydrogenase (NAD+) (EC 1.2.1.64) [Saccharomyces cerevisiae S288C HFD1]; salicylaldehyde dehydrogenase (EC 1.2.1.65)
   note: natural substrates
   ids: KEGG R02941; MetaCyc 1.2.1.65-RXN; SABIO-RK 6946; BRENDA BR29421
Gene names in square brackets are Swiss-Prot proteins with that EC number.